Transforming growth factor B (TGFB)-induced Smad signaling pathway
TGF-β Family Signaling in Tumor Suppression and Cancer Progression. Joan Seoane, et al. Cold Spring Harb Perspect Biol. 2017 Dec;9(12):a022277. PMC5710110, Figure 2

The transforming growth factor β (TGF-β)-induced Smad signaling pathway. TGF-β binds to the type II receptor and recruits the type I receptor, whereby the type II receptor phosphorylates and activates type I receptor. The type I receptor, in turn, phosphorylates receptor-activated Smads (Smad2 and Smad3) at the carboxy-terminal SXS motif, which results in release of these Smads from the receptor complex in the cytoplasm and triggers their translocation into the nucleus. Smad4 acts as a common partner of activated Smads to help execute their function. Smad proteins continuously undergo nucleocytoplasmic shuttling and interact with nuclear pore complexes. Once in the nucleus, activated Smad proteins form complexes that regulate target gene transcription, generating hundreds of early gene responses. Mechanisms of phosphorylation and polyubiquitylation account for the signal termination of the activated Smads. On the right, TGF-β target genes in epithelial cells are grouped on the basis of their biological responses. Highlighted in red are gene responses repressed by TGF-β, and in green are gene responses induced by TGF-β. These are central for the cytostatic program induced by TGF-β.

Possible Homo sapiens genes, matched automatically to the figure's text: 100187907, SMAD4, SMAD2, CDK4, CDK8, CDK9, ID3, ID2, ID1
